# C4a-C8x:O4a+*-*+C8y:N1b-N4x; C6a-C8y:O6a+*-*+C8y:C8y+O6a-C8y+O5x
KEGG reaction class RC01457 (atom-type changes at the reaction centre, the different atoms and the matched atoms)

Substrate-product pairs
- Formylanthranilate / 3-Hydroxy-1H-quinolin-4-one

Reactions
- 3-Hydroxy-1H-quinolin-4-one + Oxygen <=> Formylanthranilate + CO (R05719)
